dhd (ZFIN:ZDB-GENE-070117-2014)
GO-CAM causal activity model. Organism: Danio rerio.

Annotated activities:
- ZDB-GENE-070117-2014 acts causally upstream of or within ventricular system development [mutant phenotype: PMID 9007242]
- ZDB-GENE-070117-2014 acts causally upstream of or within hindbrain development [mutant phenotype: PMID 9007242]
- ZDB-GENE-070117-2014 acts causally upstream of or within central nervous system maturation [mutant phenotype: PMID 9007242]